RIPPLY1: innate immunity interactions
Curated in InnateDB. Organism: Homo sapiens.

APP physically associates with RIPPLY1 (physical association). protein array, PMID 21832049